Or6z5 (MGI:MGI:3031180)
Organism: Mus musculus
Type: Gene Ontology causal activity model

Annotated activities:
- Or6z5 acts causally upstream of or within sensory perception of smell [sequence alignment: PMID 14611657]
- Or6z5 acts causally upstream of or within G protein-coupled receptor signaling pathway [sequence alignment: PMID 14611657]
- Or6z5 has olfactory receptor activity [sequence alignment: PMID 14611657]
Other statements:
- Or6z5 (located in membrane) [sequence alignment: PMID 14611657]